A biosynthetic gene cluster
Organism: Streptomyces sp. UC 11065 (NCBI taxon 428401)
Biosynthetic class: PKS
Locus: EF140903.1
Annotation: completeness unknown, quality questionable.

Genes, in cluster order
- dox16 (ABO15878.1; 583 aa, + strand): halogenase. predicted role: biosynthetic, additional; domains Trp_halogenase
- dox17 (ABO15879.1; 552 aa, + strand): halogenase. predicted role: biosynthetic, additional; domains Trp_halogenase
- dox18 (ABO15880.1; 735 aa, + strand): assimilatory nitrate reductase catalytic subunit. predicted role: biosynthetic, additional
- dox19 (ABO15881.1; 477 aa, + strand): assimilatory nitrate reductase electron transfer subunit. predicted role: biosynthetic, additional; domains Pyr_redox_2, Fer2_BFD
- dox19A (ABO15882.1; 327 aa, - strand): putative kinase. predicted role: biosynthetic, additional
- dox19B (ABO15883.1; 148 aa, - strand): methyl transferase
- dox20 (ABO15884.1; 405 aa, + strand): cytochrome P450. predicted role: biosynthetic, additional; domains p450
- dox21 (ABO15885.1; 103 aa, + strand): monooxygenase
- dox22 (ABO15886.1; 226 aa, - strand): methyl transferase
- dox23 (ABO15887.1; 353 aa, - strand): putative membrane protein
- dox24 (ABO15888.1; 2067 aa, - strand): polyketide synthase. predicted role: biosynthetic; domain order PKS_KS(Hybrid-KS) - PKS_AT - PKS_DH - PKS_KR - PP-binding - TD

References: PMID 17158935

This cluster makes pyrrolomycin (MIBiG BGC0000132).

Compounds
- pyrrolomycin: C4H2Cl2N2O2, 179.9493 Da; SMILES C1=C(C(=C(N1)Cl)Cl)[N+](=O)[O-]; database ids pubchem:133275